Reaction: sn-glycero-3-phosphoethanolamine (MNXM1106081) + an aldehyde (MNXM277) = 1-(1-Alkenyl)-sn-glycero-3-phosphoethanolamine (MNXM1107279) + H2O (WATER)
Not balanced or not checked.

The same reaction in each source database:
- SABIO-RK: H2O + 1-(1-Alkenyl)-sn-glycero-3-phosphoethanolamine = Aldehyde + sn-Glycero 3-phosphoethanolamine

Names: lysoplasmalogenase
EC numbers: 3.3.2.2 (lysoplasmalogenase)
Source identifiers: SABIO-RK 3214
MetaNetX MNXR148146
